20-hydroxycholesterol
Homo sapiens, Comparative Toxicogenomics Database, MeSH C025813

Interactions in context:
- CYP7A1 protein results in increased metabolism of 20-hydroxycholesterol (PMID 10882719)
- [20-hydroxycholesterol co-treated with NAD] binds to HSD17B10 protein (PMID 25526675)
